NTRK2 (neurotrophic tyrosine kinase, receptor, type 2)
Signalling relations curated in SPIKE. Organism: Homo sapiens.

Member of: RTKs (family); TrkA/B (family)
Upstream: NEUROD1 activates (+) NTRK2 by transcription regulation [Jung 2005, PMID 16251211]
Interacts with: FYN (IP) [PMID 16713569]; NCK2 (IP) [PMID 16713569]